Pathway figure: Candidates for retrograde signaling pathways acting during PGE-limited conditions during shoto-morphogenesis
Paper: Role of plastids and mitochondria in the early development of seedlings in dark growth conditions. Salek Ahmed Sajib, et al. Front Plant Sci. 2023;14(10):1272822. PMC10570830, F5
Possible Homo sapiens genes, matched automatically to the figure's text: APRT, MFAP1, SALL1, REG3A, ASAP2, MRPS30, PAPOLA, PDAP1, TUSC2, ASAP1, MDH2

Caption: Candidates for retrograde signaling pathways acting during PGE-limited conditions during shoto-morphogenesis. In PGE-limited conditions, distinct plastid metabolites might accumulate and activate the corresponding signaling pathway, as (1) 3′-phosphoadenosine 5′-phosphate (PAP); (2) β-cycloidal (β-cyc), that is the product of the cleavage of β-carotene by singlet oxygen and results in the oxidative signaling, (3) the 2-C-methyl-D-erythosphate (MEcPP) that is required for regulation of auxin-related genes, and (4) malate. It has been proposed that plNAD-MDH reduces NADH excess levels in plastids by converting oxaloacetate (OAA) into malate that is then exported to the cytoplasm to be imported into the mitochondria. In mitochondria, malate is converted back to OAA by mMDH, leading to the production of NADH. NADH can provide electrons to the electron transport chain and, if in excess, can ultimately lead to the production of mitochondrial reactive oxygen species (ROS). ROS can further act as a signaling molecule to modulate nuclear gene expression and, at last, to define the structure of the seedling.
